Reactions with no subsystem in Escherichia coli str. K-12 substr. MG1655
Subsystem of iJR904, a genome-scale metabolic model of Escherichia coli str. K-12 substr. MG1655. It holds 2 reactions and 1 gene.

- L-Lactate + Ubiquinone-8 => Pyruvate + Ubiquinol-8 in the cytosol. L-Lactate dehydrogenase (ubiquinone) (EC 1.1.2.3), encoded by lldD.
- L-Lactate + Menaquinone 8 => Menaquinol 8 + Pyruvate in the cytosol. L-Lactate dehydrogenase (menaquinone) (EC 1.1.2.3), encoded by lldD.